MNXR174311: Glc3Man9NAc2 oligosaccharide glucosidase

Reaction: aldehydo-D-glucose (MNXM1364062) + Glc(a1-3)Glc(a1-3)Man(a1-2)Man(a1-2)Man(a1-3)[Man(a1-2)Man(a1-3)[Man(a1-2)Man(a1-6)]Man(a1-6)]Man(b1-4)GlcNAc(b1-4)GlcNAc (MNXM18071) = Glc3Man9GlcNAc2 (MNXM1370238) + H2O (WATER)
Mass and charge balanced.
Compounds:
- aldehydo-D-glucose (MNXM1364062; chebi:42758), C6H12O6, charge 0, SMILES O=C[C@H](O)[C@@H](O)[C@H](O)[C@H](O)CO
- Glc(a1-3)Glc(a1-3)Man(a1-2)Man(a1-2)Man(a1-3)[Man(a1-2)Man(a1-3)[Man(a1-2)Man(a1-6)]Man(a1-6)]Man(b1-4)GlcNAc(b1-4)GlcNAc (MNXM18071; chebi:145885), C82H138N2O66, charge 0, SMILES CC(=O)N[C@H]1[C@H](O[C@H]2[C@H](O)[C@@H](NC(C)=O)C(O)O[C@@H]2CO)O[C@H](CO)[C@@H](O[C@@H]2O[C@H](CO[C@H]3O[C@H](CO[C@H]4O[C@H](CO)[C@@H](O)[C@H](O)[C@@H]4O[C@H]4O[C@H](CO)[C@@H](O)[C@H](O)[C@@H]4O)[C@@H](O)[C@H](O[C@H]4O[C@H](CO)[C@@H](O)[C@H](O)[C@@H]4O[C@H]4O[C@H](CO)[C@@H](O)[C@H](O)[C@@H]4O)[C@@H]3O)[C@@H](O)[C@H](O[C@H]3O[C@H](CO)[C@@H](O)[C@H](O)[C@@H]3O[C@H]3O[C@H](CO)[C@@H](O)[C@H](O)[C@@H]3O[C@H]3O[C@H](CO)[C@@H](O)[C@H](O[C@H]4O[C@H](CO)[C@@H](O)[C@H](O[C@H]5O[C@H](CO)[C@@H](O)[C@H](O)[C@H]5O)[C@H]4O)[C@@H]3O)[C@@H]2O)[C@@H]1O
- Glc3Man9GlcNAc2 (MNXM1370238; seedM:cpd24096), C88H148N2O71, charge 0, SMILES CC(=O)N[C@H]1[C@H](O[C@H]2[C@H](O)[C@@H](NC(C)=O)C(O)O[C@@H]2CO)O[C@H](CO)[C@@H](O[C@@H]2O[C@H](CO[C@H]3O[C@H](CO[C@H]4O[C@H](CO)[C@@H](O)[C@H](O)[C@@H]4O[C@H]4O[C@H](CO)[C@@H](O)[C@H](O)[C@@H]4O)[C@@H](O)[C@H](O[C@H]4O[C@H](CO)[C@@H](O)[C@H](O)[C@@H]4O[C@H]4O[C@H](CO)[C@@H](O)[C@H](O)[C@@H]4O)[C@@H]3O)[C@@H](O)[C@H](O[C@H]3O[C@H](CO)[C@@H](O)[C@H](O)[C@@H]3O[C@H]3O[C@H](CO)[C@@H](O)[C@H](O)[C@@H]3O[C@H]3O[C@H](CO)[C@H](O)[C@H](O[C@H]4O[C@H](CO)[C@@H](O)[C@H](O[C@H]5O[C@H](CO)[C@@H](O)[C@H](O)[C@H]5O[C@H]5O[C@H](CO)[C@@H](O)[C@H](O)[C@H]5O)[C@H]4O)[C@@H]3O)[C@@H]2O)[C@@H]1O
- H2O (WATER; mnx:WATER), H2O, charge 0, SMILES [H]O[H]
EC numbers: 3.2.1.106 (mannosyl-oligosaccharide glucosidase)

The same reaction in each source database:
- ModelSEED rxn17896 (Glc3Man9NAc2 oligosaccharide glucosidase; 3.2.1.106-RXN.c; mannosyl-oligosaccharide glucohydrolase; mannosyl-oligosaccharide glucosidase; trimming glucosidase I): H2O + Glc3Man9GlcNAc2 = Glc2Man9GlcNAc2 + D-Glucose
